Pathway figure: Metabolomic Signatures for the Effects of Weight Loss Interventions on Severe Obesity in Children and Adolescents
Paper: Metabolomic Signatures for the Effects of Weight Loss Interventions on Severe Obesity in Children and Adolescents. Min-Ji Sohn, et al. Metabolites. 2022 Jan;12(1):27. PMC8778282, F4

Caption: Metabolic pathway changes by weight-loss intervention. (A) TCA cycle and (B) arginine biosynthesis and urea cycle. (Red, metabolites increased in plasma at 18 months post-intervention compared to at baseline; blue, metabolites decreased in plasma at 18 months post-intervention compared to at baseline).
